MNXR170434: (4-alkanoyl-5-oxo-2,5-dihydrofuran-3-yl)methyl phosphate reductase

Reaction: [(3S,4R)-4-(6-methylheptanoyl)-5-oxooxolan-3-yl]methyl phosphate (MNXM1372168) + NADP(+) (MNXM5) = H(+) (MNXM1) + NADPH (MNXM738702) + [4-(6-methylheptanoyl)-5-oxo-2H-furan-3-yl]methyl phosphate (MNXM745539)
Mass and charge balanced.
EC numbers: 1.3.1.113 ((4-alkanoyl-5-oxo-2,5-dihydrofuran-3-yl)methyl phosphate reductase)

The same reaction in each source database:
- MetaCyc RXN-18612: [(3S,4R)-4-(6-methylheptanoyl)-5-oxooxolan-3-yl]methyl phosphate + NADP+ <= [4-(6-methylheptanoyl)-5-oxo-2H-furan-3-yl]methyl phosphate + NADPH + H+
- Rhea 55144: [(3S,4R)-4-(6-methylheptanoyl)-5-oxooxolan-3-yl]methyl phosphate + NADP(+) = [4-(6-methylheptanoyl)-5-oxo-2H-furan-3-yl]methyl phosphate + NADPH + H(+)
- ModelSEED rxn41475: NADP + 2-isocapryloyl-3S-(phosphooxy)methyl-gamma-butyrolactone phosphate = NADPH + H+ + [4-(6-methylheptanoyl)-5-oxo-2H-furan-3-yl]methyl phosphate
